prostaglandin A2
Homo sapiens, Comparative Toxicogenomics Database, MeSH C100008

Interactions in context:
- GSTA1 protein affects the metabolism of prostaglandin A2 (PMID 9084911)
- GSTA2 protein affects the metabolism of prostaglandin A2 (PMID 9084911)
- GSTM1 protein affects the metabolism of prostaglandin A2 (PMID 9084911)
- TNF protein results in increased abundance of prostaglandin A2 (PMID 1993070)
